Pathway figure: Mechanism of TP in the treatment of psoriasis
Paper: Triptolide alleviates psoriasis through inhibiting the Wnt5a/β-Catenin signaling pathway. Eryang Chen, et al. Front Pharmacol. 2025;16(NA). PMC12069328, F7

Caption: The mechanism of TP in the treatment of psoriasis. TP can effectively alleviate imiquimod-induced psoriasis symptoms in mice, such as epidermal thickening, Th17 cell differentiation, macrophage activation, and the release of inflammatory factors like IL-17A in serum. In keratinocytes, TP targets the Wnt5A/β-catenin signaling pathway to suppress the excessive proliferation of keratinocytes
